Automatic matches of the figure's words to Homo sapiens gene names (unchecked): WDTC1, BRAP, NT5C2, EMP2, S100A6, MFAP1, PURA, PURB

Caption: Regulation of thede novopurine biosynthetic pathway inB. subtilis.(A) Transcription regulation of pur operon by PurR and a guanine-sensing riboswitch. The pur operon repressor PurR is the main regulator of pur operon. PRPP antagonizes DNA binding of PurR, whereas abundant adenine enhances the activity of PurR to repress the expression of pur operon. The FMN riboswitch employs a mechanism for gene control that relies on the mutually exclusive formation of intrinsic transcription terminator and antiterminator stem structures. (B) Feedback inhibition regulation of purine pathway at metabolic levels. The black solid lines represent metabolic conversions, the dash-dotted lines depict enzyme activation, and the dotted lines depict feedback inhibition. Abbreviations: R5P, ribose-5-phosphate; PRPP, 5-phospho-α-D-ribosyl-1-pyrophosphate; PRA, 5-phospho-α-D-ribosylamin; IMP, inosine 5’-mono-phosphate; XMP, xanthosine 5’-mono-phosphate; GMP, guanosine 5’-mono-phosphate; GDP, guanosine 5’-di-phosphate; GTP, guanosine 5’-tri-phosphate; SAMP, succinyladenosine mono-phosphate; AMP, adenosine 5’-mono-phosphate; ADP, adenosine 5’-di-phosphate; ATP, adenosine 5’-tri-phosphate; prs, PRPP synthetase; purF, PRPP amidotransferases; purA, adenylosuccinate synthetase; purB, adenylosuccinate lyase; guaB, IMP dehydrogenase; guaA, GMP synthase; guaC, GMP reductase.
Paper: Deregulation of purine pathway in Bacillus subtilis and its use in riboflavin biosynthesis. Ting Shi, et al. Microb Cell Fact. 2014;13:101-101. PMC4223553, F1
Pathway figure: Regulation of thede novopurine biosynthetic pathway inB
